desmethyl-dehydro-griseofulvin (cpd33451) in ModelSEED biochemistry

formula C16H13ClO6, charge 0, mass 336.728; SMILES COC1=CC(=O)C=C(C)[C@]12Oc1c(Cl)c(OC)cc(O)c1C2=O; InChIKey CBXSKYYDMDVVJP-INIZCTEOSA-N

MetaCyc CPD-17792

Formed in:
- NADPH + O2 + 2 H+ + Griseophenone B => 2 H2O + NADP + desmethyl-dehydro-griseofulvin (rxn46614)
Consumed in:
- S-Adenosyl-L-methionine + desmethyl-dehydro-griseofulvin <=> S-Adenosyl-homocysteine + H+ + Dehydrogriseofulvin (rxn40938)